MNXR122681: reaction in the MetaNetX namespace

Reaction: Heliocide H1 + a reduced two electron carrier = (E)-beta-ocimene + hemigossypolone + Acceptor
Not balanced or not checked.
Compounds:
- Heliocide H1 (MNXM18317; chebi:176025), C25H30O5, charge 0, SMILES CC(C)=CCC1C(C)=CCC2(C)C(=O)C3=C(C(=O)C12)C(C=O)=C(O)C(O)=C3C(C)C
- a reduced two electron carrier (MNXM36; metacycM:Donor-H2), H4*, charge 0, SMILES [H][*]([H])([H])[H]
- (E)-beta-ocimene (MNXM733891; chebi:64280), C10H16, charge 0, SMILES C=C/C(C)=C/CC=C(C)C
- hemigossypolone (MNXM738948; metacycM:CPD-9749), C15H15O5, charge -1, SMILES CC(C)C1=C2C(=O)C(C)CC(=O)C2=C(C=O)C([O-])=C1O
- Acceptor (MNXM8975; keggC:C00028)

The same reaction in each source database:
- MetaCyc RXN-9179: hemigossypolone + (E)-beta-ocimene + an oxidized electron carrier => heliocide H1 + a reduced two electron carrier
- ModelSEED rxn41237: beta-Ocimene + Acceptor + hemigossypolone = HH1 + Donor-H2
